# alpha-(1->3)-L-fucosyltransferase
KEGG reaction R13174

## Equation
Type II B antigen + GDP-L-fucose <=> III3,IV2Fuca,IV3Gala-nLc4-Cer + GDP

## Pathways
Glycosphingolipid biosynthesis - lacto and neolacto series (map00601)
Metabolic pathways (map01100)

## Enzymes
3-galactosyl-N-acetylglucosaminide 4-alpha-L-fucosyltransferase (EC 2.4.1.65)

## Orthologs
galactoside 3(4)-fucosyltransferase 3 (FUT3, K00716): human FUT3
